TMED7: pathway-derived functional interactions
Reactome functional interaction network. Organism: Homo sapiens.

- TMED7 is functionally linked, without direction, to [same complex, shared input] ACTR10, ACTR1A, ANK1, ANK2, ANK3, ARCN1, ARF4, ARFGAP1, ARFGAP2, ARFGAP3, BET1, BET1L, BNIP1, CAPZA1, CAPZA2, CAPZA3, CAPZB, CD55, CD59, CENPE, COG1, COG2, COG3, COG4, COG5, COG6, COG7, COG8, COPA, COPB1, COPB2, COPE, COPG1, COPG2, COPZ1, COPZ2, DCTN1, DCTN2, DCTN3, DCTN4, DCTN5, DCTN6, DYNC1H1, DYNC1I1, DYNC1I2, DYNC1LI1, DYNC1LI2, DYNLL1, DYNLL2, FOLR1, GBF1, GOLGA2, GOLGB1, GORASP1, GOSR1, GOSR2, INS, KDELR1, KDELR2, KDELR3, KIF11, KIF15, KIF18A, KIF22, KIF23, KIF26A, KIF2A, KIF2B, KIF2C, KIF3A, KIF3B, KIF3C, KIF4A, KIF4B, KIF5A, KIFAP3, KLC1, KLC2, NBAS, RAB1B, RACGAP1, RINT1, SEC22B, SPTA1, SPTAN1, SPTB, SPTBN1, SPTBN2, SPTBN4, SPTBN5, STX18, STX5, SURF4, TMED10, TMED2, TMED9, TMEM115, USE1, USO1, YKT6, ZW10.